Organism: Homo sapiens

Regulation collected from pathway and interaction resources:
Binding partners, no direction known: CCNC [HINT, SPIKE; PMID 15175163, 17404243, 33961781, 35271311, 17145710]; CDK19 [HINT, SPIKE; PMID 15175163, 33961781, 17145710]; CDK8 [HINT, SPIKE; PMID 15175163, 26496610, 29568061, 33961781, 17145710]; KDM4B [HPRD, SPIKE; PMID 16169070, 17145710]; MED1 [HINT, SPIKE; PMID 14576168, 14638676, 15175163, 24882805, 33961781, 35271311, 17145710]; MED11 [HINT, SPIKE; PMID 12584197, 14576168, 14638676, 15175163, 24882805, 33961781, 35271311, 17145710]; MED12 [HINT, SPIKE; PMID 14576168, 15175163, 17404243, 26496610, 33961781, 35271311, 17145710]; MED13 [HINT, SPIKE; PMID 14576168, 15175163, 33961781, 35271311, 17145710]; MED13L [HINT, SPIKE; PMID 14576168, 15175163, 33961781, 35271311, 17145710]; MED14 [HINT, SPIKE; PMID 14576168, 15175163, 24882805, 33707221, 33902107, 33958484, 33961781, 35271311, 36201575, 17145710]; MED15 [HINT, SPIKE; PMID 15175163, 24882805, 33961781, 17145710]; MED16 [HINT, SPIKE; PMID 14576168, 15175163, 24882805, 33961781, 35271311, 17145710]; MED17 [HINT, SPIKE; PMID 12149480, 12584197, 14576168, 14638676, 15175163, 17404243, 24882805, 33961781, 35271311, 17145710]; MED18 [HINT, SPIKE; PMID 12584197, 14576168, 14638676, 15175163, 24882805, 33961781, 35271311, 17145710]; MED19 [HINT, SPIKE; PMID 12584197, 14576168, 14638676, 15175163, 21729782, 24882805, 33707221, 33902107, 33958484, 33961781, 35271311, 36201575, 17145710]; MED20 [HINT, SPIKE; PMID 14576168, 15175163, 17404243, 24882805, 25281560, 33961781, 35271311, 17145710]; MED21 [HINT, SPIKE; PMID 14576168, 15175163, 24882805, 33707221, 33902107, 33958484, 33961781, 35271311, 36201575, 17145710]; MED22 [HINT, SPIKE; PMID 12584197, 14576168, 14638676, 15175163, 24882805, 33961781, 35271311, 17145710]; MED23 [HINT, SPIKE; PMID 15175163, 24882805, 33961781, 35271311, 17145710]; MED24 [HINT, SPIKE; PMID 14576168, 15175163, 17404243, 24882805, 33961781, 35271311, 17145710]; MED25 [HINT, SPIKE; PMID 14576168, 15175163, 24882805, 33961781, 35271311, 17145710]; MED26 [HINT, SPIKE; PMID 14576168, 15175163, 17404243, 21729782, 24882805, 33958484, 33961781, 35271311, 36201575, 17145710]; MED27 [HINT, SPIKE; PMID 14576168, 15175163, 24882805, 33961781, 35271311, 17145710]; MED29 [HINT, SPIKE; PMID 14576168, 14638676, 15175163, 24882805, 33961781, 35271311, 17145710]; MED30 [HINT, SPIKE; PMID 14576168, 15175163, 24882805, 33961781, 35271311, 17145710]; MED31 [HINT, SPIKE; PMID 14576168, 15175163, 24882805, 33961781, 35271311, 17145710]; MED4 [HINT, SPIKE; PMID 14576168, 14638676, 15175163, 24882805, 25281560, 33961781, 35271311, 17145710]; MED6 [HINT, SPIKE; PMID 12584197, 14576168, 15175163, 24882805, 33961781, 35271311, 17145710]; MED7 [HINT, IntAct, SPIKE; PMID 14576168, 15175163, 24882805, 33707221, 33902107, 33958484, 33961781, 35271311, 36201575, 17145710]; MED8 [HINT, SPIKE; PMID 12149480, 12584197, 14576168, 14638676, 15175163, 24882805, 33961781, 35271311, 17145710]
Binding partners, no direction known: MED9 [HINT, SPIKE; PMID 14638676, 15175163, 24882805, 33961781, 35271311, 17145710]; MOB4 [HPRD, SPIKE; PMID 16169070, 17145710]; PEBP1 [HPRD, SPIKE; PMID 16169070, 17145710]; POLR2A [HINT, SPIKE; PMID 15175163, 35271311, 17145710]; POLR2B [HINT, SPIKE; PMID 15175163, 35271311, 17145710]; POLR2C [HINT, SPIKE; PMID 15175163, 35271311, 17145710]; POLR2D [HINT, SPIKE; PMID 15175163, 35271311, 17145710]; POLR2E [HINT, SPIKE; PMID 15175163, 35271311, 17145710]

Intercellular roles and location: intracellular

Target: MED10
Identifier: Q9BTT4
Protein name: Mediator of RNA polymerase II transcription subunit 10